Relations of Homo sapiens SAAL1 in Comparative Toxicogenomics Database, through Pathway Commons

SAAL1 is affected by Arsenic [PMID 25304211]; Resveratrol [PMID 23557933]; all-trans-retinoic acid [PMID 33167477]; bisphenol A [PMID 29275510, 31601247, 33670352]; copper(II) sulfate [PMID 19549813]; coumestrol [PMID 19167446]; dicrotophos [PMID 28302478]; lead(0) [PMID 28903495]; sunitinib [PMID 31533062]; valproic acid [PMID 25979313, 29154799].